probable sodium:sulfate symporter (PA3839); also called yfbS

Organism: Pseudomonas aeruginosa PAO1
Location: Cytoplasmic Membrane
General function: potassium ion transport, sodium ion transport, transmembrane transport
Specific function: cation transmembrane transporter activity, transporter activity